MNXR181086: alcohol dehydrogenase [NAD(P)+]

Reaction: (3Z)-hex-3-en-1-ol (MNXM1108072) + NADP(+) (MNXM5) = (E)-hex-2-enal (MNXM1369480) + H(+) (MNXM1) + NADPH (MNXM738702)
Mass and charge balanced.
Compounds:
- (3Z)-hex-3-en-1-ol (MNXM1108072; chebi:28857), C6H12O, charge 0, SMILES CC/C=C\CCO
- NADP(+) (MNXM5; chebi:58349), C21H25N7O17P3, charge -3, SMILES NC(=O)C1=CC=C[N+]([C@@H]2O[C@H](COP(=O)([O-])OP(=O)([O-])OC[C@H]3O[C@@H](N4C=NC5=C4N=CN=C5N)[C@H](OP(=O)([O-])[O-])[C@@H]3O)[C@@H](O)[C@H]2O)=C1
- (E)-hex-2-enal (MNXM1369480; chebi:28913), C6H10O, charge 0, SMILES CCC/C=C/C=O
- H(+) (MNXM1; mnx:PROTON), H, charge 1, SMILES [H+]
- NADPH (MNXM738702; chebi:57783), C21H26N7O17P3, charge -4, SMILES NC(=O)C1=CN([C@@H]2O[C@H](COP(=O)([O-])OP(=O)([O-])OC[C@H]3O[C@@H](N4C=NC5=C4N=CN=C5N)[C@H](OP(=O)([O-])[O-])[C@@H]3O)[C@@H](O)[C@H]2O)C=CC1
EC numbers: 1.1.1.71 (alcohol dehydrogenase [NAD(P)(+)])

The same reaction in each source database:
- ModelSEED rxn35750 (alcohol dehydrogenase [NAD(P)+]; ALCOHOL-DEHYDROGENASE-NADP+-RXN.c.metaexp.CIS-3-HEXENOL_NADP_NADPH_TRANS-2-HEXENAL; alcohol dehydrogenase [NAD(P)]; alcohol:NAD(P)+ oxidoreductase; aldehyde reductase (NADPH/NADH); retinal reductase): NADP + 3-Hexenol = NADPH + H+ + Leaf aldehyde
